Pathway: protoheme biosynthesis
Organism: Homo sapiens (Human)

Class: Porphyrin-containing compound metabolism

Sub-pathway: protoheme from protoporphyrin-IX
Step 1 of 1: Ferrochelatase, mitochondrial, gene FECH, UniProt P22830, EC 4.98.1.1
  protoporphyrin IX + Fe(2+) => heme b + 2 H(+) [RHEA:22584] PMID:27599036, PMID:8276824
  Cofactors: [2Fe-2S] cluster
  Regulation: Inhibited by nitric oxide (NO). The 2Fe-2S cluster could act as a NO sensor.
  Location: Mitochondrion inner membrane; Peripheral membrane protein; Matrix side
  Evidence for the pathway: experimental (PMID:27599036, PMID:8276824)
